Olfr724 (MGI:MGI:3030558)
Organism: Mus musculus
Type: Gene Ontology causal activity model

Annotated activities:
- Or4l15 acts causally upstream of or within sensory perception of smell [sequence alignment: PMID 14611657]
- Or4l15 acts causally upstream of or within G protein-coupled receptor signaling pathway [sequence alignment: PMID 14611657]
- Or4l15 has olfactory receptor activity [sequence alignment: PMID 14611657]
Other statements:
- Or4l15 (located in membrane) [sequence alignment: PMID 14611657]